Possible Homo sapiens genes, matched automatically to the figure's text: MYC, DGCR8, DROSHA, RAN, XPO5, AGO2

Caption: miRNA deregulation in cancer. A schematic representation depicting the canonical miRNA biogenesis pathway and the general mechanisms whereby normal miRNA expression and function can be deregulated in cancer. (A) Deregulation of miRNA gene transcription in cancer through genetic, epigenetic and transcriptional mechanisms. Active transcription is indicated by green arrow, blocked transcription by red block arrow. Red crosses indicate loss of gene, epigenetic mechanism or transcription factor. Me, methylation; Ac, acetylation. [Refer to Sections 3.1–3.3 in main text.] (B) Simplified canonical pathway of miRNA biogenesis and processing. Steps commonly deregulated in cancer indicated in red. [Sections 1 and 3.4] (C) Mechanisms prevalent in cancer allowing mRNAs to escape regulation by miRNAs. RNA binding protein abbreviated as RBP. ceRNAs represented in blue. [Section 3.5].
Paper: MicroRNA and cancer. Martin D. Jansson, et al. Mol Oncol. 2012 Dec;6(6):590-610. PMC5528350, F1
Pathway figure: miRNA deregulation in cancer
